Possible Homo sapiens genes, matched automatically to the figure's text: GLP1R, IRS1, STAT3

Caption: Schematic representation of some of the signaling pathways involved in the differentiation of ADSCs into IPCs. The increase in insulin expression by ADSCs is dependent on a set of signaling pathways. The MAPK/p38 (red) and Jak/STAT-3 (blue) pathways act positively on the differentiation of cells into insulin-producing cells, whereas the PI3K (green labelled) pathway acts negatively. Exendin-4 has been shown to be a good inducer of cell differentiation by enhancing p38 phosphorylation, which is inhibited by SB203580 (SB). PI3K inhibition by LY294002 (LY) augmented insulin production in all protocols of differentiation. Resveratrol (Resv) activates the Jak/STAT-3 pathway, culminating in insulin expression, but to a lesser extent when compared to exendin-4.
Paper: Short-Term Protocols to Obtain Insulin-Producing Cells from Rat Adipose Tissue: Signaling Pathways and In Vivo Effect. Krista Minéia Wartchow, et al. Int J Mol Sci. 2019 May;20(10):2458. PMC6566438, F7
Pathway figure: Some of the signaling pathways involved in the differentiation of ADSCs into IPCs
